MNXR119946: reaction in the MetaNetX namespace

Reaction: malonyl-CoA (MNXM1106093) + 2,5-Dimethyl-4-oxo-4,5-dihydro-3-furanyl beta-D-glucopyranoside (MNXM17938) = malonyl-furaneol glucopyranoside (MNXM125791) + CoA (MNXM727276)
Mass and charge balanced.
Compounds:
- malonyl-CoA (MNXM1106093; chebi:57384), C24H33N7O19P3S, charge -5, SMILES CC(C)(COP(=O)([O-])OP(=O)([O-])OC[C@H]1O[C@@H](N2C=NC3=C2N=CN=C3N)[C@H](O)[C@@H]1OP(=O)([O-])[O-])[C@@H](O)C(=O)NCCC(=O)NCCSC(=O)CC(=O)[O-]
- 2,5-Dimethyl-4-oxo-4,5-dihydro-3-furanyl beta-D-glucopyranoside (MNXM17938; chebi:177786), C12H18O8, charge 0, SMILES CC1=C(O[C@@H]2O[C@H](CO)[C@@H](O)[C@H](O)[C@H]2O)C(=O)C(C)O1
- malonyl-furaneol glucopyranoside (MNXM125791; metacycM:CPD-17454), C15H19O11, charge -1, SMILES CC1=C(O[C@@H]2O[C@H](COC(=O)CC(=O)[O-])[C@@H](O)[C@H](O)[C@H]2O)C(=O)C(C)O1
- CoA (MNXM727276; chebi:57287), C21H32N7O16P3S, charge -4, SMILES CC(C)(COP(=O)([O-])OP(=O)([O-])OC[C@H]1O[C@@H](N2C=NC3=C2N=CN=C3N)[C@H](O)[C@@H]1OP(=O)([O-])[O-])[C@@H](O)C(=O)NCCC(=O)NCCS
EC numbers: 2.3.1

The same reaction in each source database:
- MetaCyc RXN-16210: furaneol glucopyranoside + malonyl-CoA => malonyl-furaneol glucopyranoside + coenzyme A
- ModelSEED rxn47500: Malonyl-CoA + 2,5-dimethyl-4-hydroxy-3(2H)-furanone 6'O-malonyl-beta-D-glucopyranoside = CoA + 2,5-dimethyl-4-hydroxy-3(2H)-furanone 6'O-malonyl-beta-D-glucopyranoside
